CXCL8
Organism: Mus musculus

Receptors in cell-cell communication lists:
- Csnk2a1 (Casein kinase II subunit alpha): listed by Ding 2016